Pathway: N(7)-methylguanine-tRNA biosynthesis
Organism: Drosophila erecta (Fruit fly)

Class: tRNA modification

Member: tRNA (guanine-N(7)-)-methyltransferase, gene GG12652, UniProt B3P8V8, EC 2.1.1.33
  guanosine(46) in tRNA + S-adenosyl-L-methionine = N(7)-methylguanosine(46) in tRNA + S-adenosyl-L-homocysteine [RHEA:42708]
  Location: Nucleus
  Evidence for the pathway: by sequence model
Member: tRNA (guanine-N(7)-)-methyltransferase non-catalytic subunit wuho, gene wuho, UniProt B3NXQ7
  Location: Nucleus. Cytoplasm
  Function: Required for the Mettl1-dependent formation of N(7)-methylguanine at position 46 (m7G46) in tRNA (By similarity). In the Mettl1-wuho methyltransferase complex, it is required to stabilize and induce conformational changes of the catalytic subunit (By similarity). Required for binding of nanos mRNA and repression of translation by the mei-P26-bgcn-bam-sxl complex. May cooperate with mei-P26 and nanos to derepress the BMP signaling pathway. May cooperate with mei-P26 to suppress expression of a subset of microRNAs. May cooperate with mei-P26 to regulate bam expression levels in germline cells during gametogenesis. Required to promote mitosis to meiosis transition during gametogenesis. May regulate germline cell division in part by regulating ribosome biogenesis (By similarity).
  Evidence for the pathway: by sequence model
